Reaction: coenzyme gamma-F420-2 + tetracycline = 1,5-dihydrocoenzyme F420 + 5a,11a-dehydrotetracycline
Mass and charge balanced.

The same reaction in each source database:
- KEGG: Tetracycline + Coenzyme F420 <=> 5a,11a-Dehydrotetracycline + Reduced coenzyme F420

Names: tetracycline:coenzyme-F420 oxidoreductase; 5a,11a-dehydrotetracycline reductase
EC numbers: 1.3.98.4 (5a,11a-dehydrotetracycline reductase)
Source identifiers: KEGG R05459
MetaNetX MNXR139370
